Reaction: [F-actin]-L-methionine (MNXM166736) + H(+) (MNXM1) + O2 (MNXM735438) + NADPH (MNXM738702) = [F-actin]-L-methionine-(R)-S-oxide (MNXM166737) + NADP(+) (MNXM5) + H2O (WATER)
Mass and charge balanced.
Compounds:
- [F-actin]-L-methionine (MNXM166736; keggC:C21377), C6H10N2O2S*2, charge 0, SMILES [*]NC(=O)[C@H](CCSC)NC([*])=O
- H(+) (MNXM1; mnx:PROTON), H, charge 1, SMILES [H+]
- O2 (MNXM735438; chebi:15379), O2, charge 0, SMILES O=O
- NADPH (MNXM738702; chebi:57783), C21H26N7O17P3, charge -4, SMILES NC(=O)C1=CN([C@@H]2O[C@H](COP(=O)([O-])OP(=O)([O-])OC[C@H]3O[C@@H](N4C=NC5=C4N=CN=C5N)[C@H](OP(=O)([O-])[O-])[C@@H]3O)[C@@H](O)[C@H]2O)C=CC1
- [F-actin]-L-methionine-(R)-S-oxide (MNXM166737; keggC:C21378), C6H10N2O3S*2, charge 0, SMILES [*]NC(=O)[C@H](CC[S@@](C)=O)NC([*])=O
- NADP(+) (MNXM5; chebi:58349), C21H25N7O17P3, charge -3, SMILES NC(=O)C1=CC=C[N+]([C@@H]2O[C@H](COP(=O)([O-])OP(=O)([O-])OC[C@H]3O[C@@H](N4C=NC5=C4N=CN=C5N)[C@H](OP(=O)([O-])[O-])[C@@H]3O)[C@@H](O)[C@H]2O)=C1
- H2O (WATER; mnx:WATER), H2O, charge 0, SMILES [H]O[H]

The same reaction in each source database:
- KEGG: [F-actin]-L-methionine + NADPH + Oxygen + H+ <=> [F-actin]-L-methionine-(R)-S-oxide + NADP+ + H2O

Names: [F-actin]-L-methionine,NADPH:O2 S-oxidoreductase; F-actin monooxygenase
EC numbers: 1.14.13.225 (F-actin monooxygenase)
Source identifiers: KEGG R11425
MetaNetX MNXR114722
